Branched Chain Dodecylbenzene Sulfonate degradation pathway (EAWAG Biocatalysis/Biodegradation Database)

Branched-Chain Dodecylbenzene Sulfonate Pathway Map
Branched chain surfactants were some of the first used and manufactured. They were chosen over their linear counterparts due to increased solubility. However, the very slow biodegradation of branched chain surfactants lead to their ultimate replacement with the linear counterparts. The branched species are still used in some Latin American countries however, due to its low cost. While human toxicity of branched dodecylbenzene sulfonate (BCDS) is not significant, its environmental buildup does pose a serious problem.
The mechanism for degradation of BCDS is not well documented or investigated. The degradation was studied using a Pseudomonas aeruginosa strain and found to begin with the desulfonation of the surfactant. The process is then believed to undergo side-chain oxidation and leads eventually to the product 3,4-dihydroxybenzoic acid (Campos-Garcia et al., 1999). The steps surrounding the side-chain oxidation have not yet been elucidated.
Organisms known to start this pathway: Pseudomonas aeruginosa.

Reactions in order from the starting compound:
1. branched-chain dodecylbenzene sulfonate monooxygenase (EC 1.14.-.-): Branched-chain dodecylbenzene sulfonate + O2 + 2H+ + 2e- => Branched-chain dodecyl-4-hydroxy-benzene + HSO4-; rule bt0210: Sulfoaromatic to Aromatic alcohol; reference: Campos-Garcia J, Esteve A, Vazquez-Duhalt R, Ramos JL, Soberon-Chavez G. Appl Environ Microbiol (1999) 65(8): 3730-4.
2. no enzyme named: Branched-chain dodecyl-4-hydroxy-benzene => 3-(4-Hydroxyphenyl)propionate; reference: Campos-Garcia J, Esteve A, Vazquez-Duhalt R, Ramos JL, Soberon-Chavez G. Appl Environ Microbiol (1999) 65(8): 3730-4.
3. no enzyme named: Branched-chain dodecyl-4-hydroxy-benzene => 2-(4-Hydroxyphenyl)propionate; reference: Campos-Garcia J, Esteve A, Vazquez-Duhalt R, Ramos JL, Soberon-Chavez G. Appl Environ Microbiol (1999) 65(8): 3730-4.
4. no enzyme named: 3-(4-Hydroxyphenyl)propionate => 4-Hydroxybenzoate; rule bt0337: Fatty acid (n) to Fatty acid (n-2); reference: Campos-Garcia J, Esteve A, Vazquez-Duhalt R, Ramos JL, Soberon-Chavez G. Appl Environ Microbiol (1999) 65(8): 3730-4.
5. no enzyme named: 2-(4-Hydroxyphenyl)propionate => 4-Hydroxybenzoate; reference: Campos-Garcia J, Esteve A, Vazquez-Duhalt R, Ramos JL, Soberon-Chavez G. Appl Environ Microbiol (1999) 65(8): 3730-4.

Text map:
         Branched-Chain Dodecylbenzene Sulfonate
Pseudomonas aeruginosa W51D | | | BCDS monooxygenase | | v +-----Branched Dodecylphenol-----+ | | | | v A v B | | | | v v 3-(4-Hydroxyphenyl)- 2-(4-Hydroxyphenyl)- propionate propionate | | | | v C v D | | | | +------->4-Hydroxybenzoate<------+ | | | | | v to the Vanillin Pathway